Organism: Rattus norvegicus
EC: 1.11.1.27, 3.1.1.4, 2.3.1.23
Specific function: Thiol-specific peroxidase that catalyzes the reduction of hydrogen peroxide and organic hydroperoxides to water and alcohols, respectively (PubMed:15004285). Can reduce H(2)O(2) and short chain organic, fatty acid, and phospholipid hydroperoxides (By similarity). Also has phospholipase activity, can therefore either reduce the oxidized sn-2 fatty acyl group of phospholipids (peroxidase activity) or hydrolyze the sn-2 ester bond of phospholipids (phospholipase activity) (PubMed:8999971, PubMed:15004285, PubMed:17652308). These activities are dependent on binding to phospholipids at acidic pH and to oxidized phospholipds at cytosolic pH (By similarity). Plays a role in cell protection against oxidative stress by detoxifying peroxides and in phospholipid homeostasis (By similarity). Exhibits acyl-CoA-dependent lysophospholipid acyltransferase which mediates the conversion of lysophosphatidylcholine (1-acyl-sn-glycero-3-phosphocholine or LPC) into phosphatidylcholine (1,2-diacyl-sn-glycero-3-phosphocholine or PC) (PubMed:26830860). Shows a clear preference for LPC as the lysophospholipid and for palmitoyl CoA as the fatty acyl substrate (By similarity).
Domains: 1-cysPrx_C (PF10417), AhpC-TSA (PF00578)

Reactions:
R'-SH+ROOH = R'-S-S-R'+Water + ROH (experimental data)
reaction R00602 (experimental data)
reaction R00698 (experimental data)
Coniferyl alcohol = Guaiacyl lignin (experimental data; R02596)
Sinapyl alcohol = Syringyl lignin (experimental data; R03919)
4-Coumaryl alcohol = p-Hydroxyphenyl lignin (experimental data; R04007)
5-Hydroxyconiferyl alcohol = 5-Hydroxy-guaiacyl lignin (experimental data; R07443)

Pathways:
Glutathione metabolism (map00480)

Associated metabolites:
Lysophosphatidylcholine

Gene Ontology:
Biological process: bleb assembly; cell redox homeostasis; response to reactive oxygen species; hydrogen peroxide catabolic process; positive regulation of mRNA splicing, via spliceosome; glycerophospholipid catabolic process; cellular oxidant detoxification; response to oxidative stress
Cellular component: perinuclear region of cytoplasm; lysosome; nucleus; mitochondrion; cytoplasm; cytosol
Molecular function: identical protein binding; peroxidase activity; glutathione peroxidase activity; phospholipase A2 activity; 1-acylglycerophosphocholine O-acyltransferase activity; calcium-independent phospholipase A2 activity; ubiquitin protein ligase binding; peroxiredoxin activity; phospholipase A2 activity consuming 1,2-dioleoylphosphatidylethanolamine); phospholipase A2 activity (consuming 1,2-dipalmitoylphosphatidylcholine)

References:
PMID 8999971, PMID 15004285, PMID 17652308, PMID 19700648, PMID 26830860

Protein: Peroxiredoxin-6 (gene PRDX6, UniProt O35244, HMDBP13907); also called 1-Cys peroxiredoxin, Acidic calcium-independent phospholipase A2, Antioxidant protein 2, Glutathione-dependent peroxiredoxin, Lysophosphatidylcholine acyltransferase 5, Non-selenium glutathione peroxidase, Thiol-specific antioxidant protein, 1-Cys PRX, aiPLA2, LPC acyltransferase 5, LPCAT-5, Lyso-PC acyltransferase 5, NSGPx